translation machinery-associated protein 16
KEGG ortholog K14860
Symbol: TMA16

## Functional classification
* KEGG Orthology (KO) > Brite Hierarchies > Protein families: genetic information processing > Ribosome biogenesis
* Ribosome biogenesis > Eukaryotic type > Pre-60S particles > Other pre-60S particles

## Genes in model organisms
* Homo sapiens (human): TMA16
* Mus musculus (house mouse): Tma16
* Drosophila melanogaster (fruit fly): CG15027
* Saccharomyces cerevisiae (budding yeast): TMA16
* Rattus norvegicus (rat): Tma16
* Danio rerio (zebrafish): tma16

## References
* Fleischer TC et al. Systematic identification and functional screens of uncharacterized proteins associated with eukaryotic ribosomal complexes. Genes Dev 20:1294-307 (2006) PMID:16702403
